magnesium(2+)
Type: chemical
Organism: Homo sapiens
Identifier: CHEBI:18420

Targets:
magnesium(2+) (chemical) is a component of Exosome_Complex (complex). PMID 24189234
magnesium(2+) (chemical) up-regulates the activity of CIB2 by chemical activation. PMID 35408910